MNXR167377: reaction in the MetaNetX namespace

Reaction: octadecanoyl-CoA (MNXM1104352) + a 1-acyl-sn-glycero-3-phosphoethanolamine (MNXM1107784) = 1-acyl-2-octadecanoyl-sn-glycero-3-phosphoethanolamine (MNXM146794) + CoA (MNXM727276)
Not balanced or not checked.

The same reaction in each source database:
- Rhea 37771: a 1-acyl-sn-glycero-3-phosphoethanolamine + octadecanoyl-CoA = 1-acyl-2-octadecanoyl-sn-glycero-3-phosphoethanolamine + CoA
